MNXR167787: reaction in the MetaNetX namespace

Reaction: H(+) + ADP + 1-octadecanoyl-2-(5Z,8Z,11Z,14Z-eicosatetraenoyl)-sn-glycero-3-phosphate = ATP + 1-octadecanoyl-2-(5Z,8Z,11Z,14Z-eicosatetraenoyl)-sn-glycerol
Mass and charge balanced.
Compounds:
- H(+) (MNXM1; mnx:PROTON), H, charge 1, SMILES [H+]
- ADP (MNXM40333; chebi:456216), C10H12N5O10P2, charge -3, SMILES NC1=NC=NC2=C1N=CN2[C@@H]1O[C@H](COP(=O)([O-])OP(=O)([O-])[O-])[C@@H](O)[C@H]1O
- 1-octadecanoyl-2-(5Z,8Z,11Z,14Z-eicosatetraenoyl)-sn-glycero-3-phosphate (MNXM66646; chebi:77091), C41H71O8P, charge -2, SMILES CCCCC/C=C\C/C=C\C/C=C\C/C=C\CCCC(=O)O[C@H](COC(=O)CCCCCCCCCCCCCCCCC)COP(=O)([O-])[O-]
- ATP (MNXM3; chebi:30616), C10H12N5O13P3, charge -4, SMILES NC1=NC=NC2=C1N=CN2[C@@H]1O[C@H](COP(=O)([O-])OP(=O)([O-])OP(=O)([O-])[O-])[C@@H](O)[C@H]1O
- 1-octadecanoyl-2-(5Z,8Z,11Z,14Z-eicosatetraenoyl)-sn-glycerol (MNXM49525; chebi:75728), C41H72O5, charge 0, SMILES CCCCC/C=C\C/C=C\C/C=C\C/C=C\CCCC(=O)O[C@@H](CO)COC(=O)CCCCCCCCCCCCCCCCC

The same reaction in each source database:
- Rhea 40323: 1-octadecanoyl-2-(5Z,8Z,11Z,14Z-eicosatetraenoyl)-sn-glycerol + ATP = 1-octadecanoyl-2-(5Z,8Z,11Z,14Z-eicosatetraenoyl)-sn-glycero-3-phosphate + ADP + H(+)
